Transcription factor: Tfap2c (transcription factor AP-2, gamma)
Species: Mus musculus
Database: TRRUST v2
Content: regulatory links found by sentence-based text mining and checked by hand

Repressed targets (9):
- Cdkn1a (cyclin dependent kinase inhibitor 1A): PMID 23967156
- Dnmt3l (DNA methyltransferase 3-like): PMID 23967156
- Nanos3 (nanos C2HC-type zinc finger 3): PMID 23967156
- Dnmt3b (DNA methyltransferase 3B): PMID 23967156
- Sfrp1 (secreted frizzled-related protein 1): PMID 23967156
- Dmrt1 (doublesex and mab-3 related transcription factor 1): PMID 23967156
- Cdk6 (cyclin dependent kinase 6): PMID 23967156
- Fgf4 (fibroblast growth factor 4): PMID 23967156
- Kit (Kit proto-oncogene receptor tyrosine kinase): PMID 23967156

Targets, direction not stated (2):
- Hsd3b6 (hydroxy-delta-5-steroid dehydrogenase, 3 beta- and steroid delta-isomerase 6): PMID 11773066
- Klf4 (Kruppel-like transcription factor 4 (gut)): PMID 23967156
